MNXR133744: L-iduronidase

Reaction: 4-Nitrophenyl-alpha-L-idopyranosiduronate (MNXM166457) + H2O (WATER) = alpha-L-iduronic acid (MNXM3634) + 4-nitrophenol (MNXM526)
Not balanced or not checked.
Compounds:
- 4-Nitrophenyl-alpha-L-idopyranosiduronate (MNXM166457; sabiorkM:22792)
- H2O (WATER; mnx:WATER), H2O, charge 0, SMILES [H]O[H]
- alpha-L-iduronic acid (MNXM3634; chebi:43394), C6H10O7, charge 0, SMILES O=C(O)[C@@H]1O[C@@H](O)[C@H](O)[C@@H](O)[C@@H]1O
- 4-nitrophenol (MNXM526; chebi:57917), C6H4NO3, charge -1, SMILES O=[N+]([O-])C1=CC=C([O-])C=C1
EC numbers: 3.2.1.76 (L-iduronidase)

The same reaction in each source database:
- SABIO-RK 8180: H2O + 4-Nitrophenyl-alpha-L-idopyranosiduronate = p-Nitrophenol + alpha-L-Iduronic acid
